MNXR95706: Transport of Alanine via Pat4

Reaction: L-alanine (MNXM1105732) [side 1] = L-alanine (MNXM1105732) [side 2]
Mass and charge balanced. Transport between compartments.
Compounds:
- L-alanine (MNXM1105732; chebi:57972), C3H7NO2, charge 0, SMILES C[C@H]([NH3+])C(=O)[O-]

The same reaction in each source database:
- BiGG ALAPAT4te (Transport of Alanine via Pat4): L-Alanine [cytosol] = L-Alanine [extracellular]
- BiGG ALAtex (L-alanine transport via diffusion (extracellular to periplasm)): L-Alanine [periplasm] = L-Alanine [extracellular]
- BiGG ALAtmi (Alanine transport from mitochondia to cytoplasm): L-Alanine [cytosol] = L-Alanine [mitochondrion]
- BiGG ALAtpp (L-alanine export via facilited diffusion): L-Alanine [periplasm] = L-Alanine [cytosol]
- BiGG EX_ala__L_e (L-Alanine exchange): L-Alanine [model boundary] = L-Alanine [extracellular]
- BiGG HMR_4790 (HMR 4790): L-Alanine [peroxisome] = L-Alanine [cytosol]
- BiGG SK_ala__L_c (Sink ala L): L-Alanine [model boundary] = L-Alanine [cytosol]
- MetaCyc TRANS-RXN-399 (L-alanine translocation): L-alanine [inside] => L-alanine [outside]
- Rhea 70719: L-alanine(in) = L-alanine(out)
- SABIO-RK 10375: L-Alanine [inside] <=> L-Alanine [outside]
- ModelSEED rxn08104 (L-alanine transport via diffusion (extracellular to periplasm); ALAtex; Alanine transport; EX_ala_L_e; L-alanine transport via diffusion; R_Intracellular_L_Alanine_transport; TRANS-RXN0-469.cp): L-Alanine [inside] = L-Alanine [outside]
- ModelSEED rxn10921 (TRANS-RXNBWI-115362.ce.maizeexp.L-ALPHA-ALANINE_L-ALPHA-ALANINE; Alanine transport; EX_ala_L_e; L-alanine transport via diffusion; R_Intracellular_L_Alanine_transport; TRANS-RXN0-469.cp): L-Alanine [outside] = L-Alanine [inside]
- ModelSEED rxn13221 (Alanine transport from mitochondia to cytoplasm; ALAtmi; Alanine transport; EX_ala_L_e; L-alanine transport via diffusion; R_Intracellular_L_Alanine_transport; TRANS-RXN0-469.cp): L-Alanine [outside] = L-Alanine [inside]
- ModelSEED rxn29212 (TRANS-RXN0-469.cp; Alanine transport; EX_ala_L_e; L-alanine transport via diffusion; R_Intracellular_L_Alanine_transport): L-Alanine [inside] = L-Alanine [outside]
- ModelSEED rxn31555 (R_Intracellular_L_Alanine_transport_between_cytosol_and_plastid; Alanine transport; EX_ala_L_e; L-alanine transport via diffusion; R_Intracellular_L_Alanine_transport; R_cpTrasport_C00041; TRANS-RXN0-469.cp): L-Alanine [inside] = L-Alanine [outside]
- ModelSEED rxn33671 (Alanine transport; EX_ala_L_e; L-alanine transport via diffusion; R_Intracellular_L_Alanine_transport; TRANS-RXN0-469.cp; TR_met919_c_r): L-Alanine [inside] = L-Alanine [outside]
- VMH ALAPAT4te: L-alanine [extracellular] => L-alanine [cytosol]
- VMH ALAPAT4tepp: L-alanine [periplasm] => L-alanine [cytosol]
- VMH ALA_Ltex: L-alanine [extracellular] => L-alanine [periplasm]
- VMH HMR_4790: L-alanine [cytosol] => L-alanine [peroxisome]
- VMH r1434: L-alanine [cytosol] => L-alanine [mitochondrion]
